RHEA:73799: isoechinulin A + dimethylallyl diphosphate = dehydroechinulin + diphosphate

Left side:
- isoechinulin A: CHEBI:193010; formula C24H29N3O2, charge 0; SMILES C=CC(C)(C)c1[nH]c2ccc(CC=C(C)C)cc2c1/C=C1/NC(=O)[C@H](C)NC1=O
- dimethylallyl diphosphate [prenyl diphosphate(3−)]: CHEBI:57623; formula C5H9O7P2, charge -3; SMILES CC(C)=CCOP(=O)([O-])OP(=O)([O-])[O-]
Right side:
- dehydroechinulin: CHEBI:193011; formula C29H37N3O2, charge 0; SMILES C=CC(C)(C)c1[nH]c2c(CC=C(C)C)cc(CC=C(C)C)cc2c1/C=C1/NC(=O)[C@H](C)NC1=O
- diphosphate [diphosphate(3−)]: CHEBI:33019; formula HO7P2, charge -3; SMILES O=P([O-])([O-])OP(=O)([O-])O
Reaction SMILES (left to right): C=CC(C)(C)C1=C(/C=C2/NC(=O)[C@H](C)NC2=O)C2=CC(CC=C(C)C)=CC=C2N1.CC(C)=CCOP(=O)([O-])OP(=O)([O-])[O-]>>C=CC(C)(C)C1=C(/C=C2/NC(=O)[C@H](C)NC2=O)C2=CC(CC=C(C)C)=CC(CC=C(C)C)=C2N1.O=P([O-])([O-])OP(=O)([O-])O
Status: approved, chemically balanced.

Enzymes curated in Swiss-Prot (3 proteins, 3 organisms):
- Aspergillus ruber (Eurotium rubrum): echPT2, Echinulin prenyltransferase 2 (A0A2D1VNM2; physiological direction left-to-right; experimental; PMID:29072465, PMID:33381959)
- Aspergillus ruber (strain CBS 135680): echPT2, Echinulin prenyltransferase 2 (A0A017SPL2; physiological direction left-to-right; experimental; PMID:29072465, PMID:33381959)
- Aspergillus cristatus (Chinese Fuzhuan brick tea-fermentation fungus) (Eurotium cristatum): criF, Prenyltransferase criF (A0A1E3B0S1; physiological direction left-to-right; by similarity)

Literature: PMID:33381959
